Organism: Shigella boydii serotype 4 (strain Sb227)

Sub-pathway: D-xylulose 5-phosphate from L-arabinose (bacterial route)
Step 1 of 3: L-arabinose isomerase, gene araA (SBO_0049), UniProt Q326H3, EC 5.3.1.4
  beta-L-arabinopyranose = L-ribulose [RHEA:14821]
  Cofactors: Mn(2+)
  Evidence for the pathway: by sequence model
Step 2 of 3: Ribulokinase, gene araB (SBO_0050), UniProt Q326H2, EC 2.7.1.16
  D-ribulose + ATP = D-ribulose 5-phosphate + ADP + H(+) [RHEA:17601]
  L-ribulose + ATP = L-ribulose 5-phosphate + ADP + H(+) [RHEA:22072]
  Evidence for the pathway: by sequence model

Pathway: L-arabinose degradation via L-ribulose (carbohydrate degradation) in Shigella boydii serotype 4 (strain Sb227).
